Proctor2010 - UCHL1 Protein Aggregation (BioModels BIOMD0000000293) (part 1 of 2)

Organism: Homo sapiens
Publication: PMID 20949132
Annotated as: GO:0004843, GO:0070841, GO:0032435, KEGG ko05012, DOID:1289

This a model from the article:
Modelling the Role of UCH-L1 on Protein Aggregation in Age-Related Neurodegeneration.
Proctor CJ, Tangeman PJ, Ardley HC. PLoS One. 2010 Oct 6;5(10):e13175 20949132 ,
Abstract:
Overexpression of the de-ubiquitinating enzyme UCH-L1 leads to inclusion formation in response to proteasome impairment. These inclusions contain components of the ubiquitin-proteasome system and α-synuclein confirming that the ubiquitin-proteasome system plays an important role in protein aggregation. The processes involved are very complex and so we have chosen to take a systems biology approach to examine the system whereby we combine mathematical modelling with experiments in an iterative process. The experiments show that cells are very heterogeneous with respect to inclusion formation and so we use stochastic simulation. The model shows that the variability is partly due to stochastic effects but also depends on protein expression levels of UCH-L1 within cells. The model also indicates that the aggregation process can start even before any proteasome inhibition is present, but that proteasome inhibition greatly accelerates aggregation progression. This leads to less efficient protein degradation and hence more aggregation suggesting that there is a vicious cycle. However, proteasome inhibition may not necessarily be the initiating event. Our combined modelling and experimental approach show that stochastic effects play an important role in the aggregation process and could explain the variability in the age of disease onset. Furthermore, our model provides a valuable tool, as it can be easily modified and extended to incorporate new experimental data, test hypotheses and make testable predictions.


Species
- NatP: initial 6000; CHEBI:36080
- MisP: initial 80; CHEBI:36080
- Ub: initial 1500; UniProt P62988 UBA52
- E1: initial 105; InterPro IPR000011
- E2: initial 50; InterPro IPR000608
- E3: initial 300; InterPro IPR000569
- E3_MisP: initial 2; CHEBI:36080; InterPro IPR000569
- DUB: initial 160; InterPro IPR001394
- Proteasome: initial 1500; GO:0000502
- ROS: initial 10; CHEBI:26523
- E1_Ub: initial 795; UniProt P62988 UBA52; InterPro IPR000011
- E2_Ub: initial 950; UniProt P62988 UBA52; InterPro IPR000608
- E3_MisP_Ub: initial 0; CHEBI:36080; UniProt P62988 UBA52; InterPro IPR000569
- E3_MisP_Ub2: initial 0; CHEBI:36080; UniProt P62988 UBA52; InterPro IPR000569
- E3_MisP_Ub3: initial 0; CHEBI:36080; UniProt P62988 UBA52; InterPro IPR000569
- E3_MisP_Ub4: initial 0; CHEBI:36080; UniProt P62988 UBA52; InterPro IPR000569
- E3_MisP_Ub5: initial 0; CHEBI:36080; UniProt P62988 UBA52; InterPro IPR000569
- E3_MisP_Ub6: initial 0; CHEBI:36080; UniProt P62988 UBA52; InterPro IPR000569
- E3_MisP_Ub7: initial 0; CHEBI:36080; UniProt P62988 UBA52; InterPro IPR000569
- E3_MisP_Ub8: initial 300; CHEBI:36080; UniProt P62988 UBA52; InterPro IPR000569
- MisP_Ub4_Proteasome: initial 0; CHEBI:36080; UniProt P62988 UBA52
- MisP_Ub5_Proteasome: initial 1; CHEBI:36080; UniProt P62988 UBA52; GO:0000502
- MisP_Ub6_Proteasome: initial 2; CHEBI:36080; UniProt P62988 UBA52; GO:0000502
- MisP_Ub7_Proteasome: initial 10; CHEBI:36080; UniProt P62988 UBA52; GO:0000502
- MisP_Ub8_Proteasome: initial 350; CHEBI:36080; UniProt P62988 UBA52; GO:0000502
- E3_MisP_Ub_DUB: initial 100; CHEBI:36080; UniProt P62988 UBA52; InterPro IPR001394; InterPro IPR000569
- E3_MisP_Ub2_DUB: initial 100; CHEBI:36080; UniProt P62988 UBA52; InterPro IPR001394; InterPro IPR000569
- E3_MisP_Ub3_DUB: initial 100; CHEBI:36080; UniProt P62988 UBA52; InterPro IPR001394; InterPro IPR000569
- E3_MisP_Ub4_DUB: initial 100; CHEBI:36080; UniProt P62988 UBA52; InterPro IPR001394; InterPro IPR000569
- E3_MisP_Ub5_DUB: initial 100; CHEBI:36080; UniProt P62988 UBA52; InterPro IPR001394; InterPro IPR000569
- E3_MisP_Ub6_DUB: initial 100; CHEBI:36080; UniProt P62988 UBA52; InterPro IPR001394; InterPro IPR000569
- E3_MisP_Ub7_DUB: initial 100; CHEBI:36080; UniProt P62988 UBA52; InterPro IPR001394; InterPro IPR000569
- E3_MisP_Ub8_DUB: initial 100; CHEBI:36080; UniProt P62988 UBA52; InterPro IPR001394; InterPro IPR000569
- AggP1: initial 0
- AggP2: initial 0
- AggP3: initial 0
- AggP4: initial 0
- AggP5: initial 0
- SeqAggP: initial 0
- AggP_Proteasome: initial 0; GO:0000502
- ATP: initial 10000; fixed; CHEBI:15422
- ADP: initial 1000; fixed; CHEBI:16761
- AMP: initial 1000; fixed; CHEBI:16027
- UCHL1: initial 5785; UniProt P09936 UCHL1
- UCHL1_Proteasome: initial 10; UniProt P09936 UCHL1; GO:0000502
- UCHL1_damaged_Proteasome: initial 0; UniProt P09936 UCHL1; GO:0000502
- Lysosome: initial 1200; GO:0005764
- UCHL1_damaged: initial 0; UniProt P09936 UCHL1
- Lamp2a: initial 200; UniProt P13473 LAMP2
- Lamp2a_UCHL1_damaged: initial 0; UniProt P09936 UCHL1; UniProt P13473 LAMP2
- Ub_UCHL1: initial 500; UniProt P09936 UCHL1; UniProt P62988 UBA52
- SUB: initial 815
- SUB_misfolded: initial 5
- E3SUB: initial 160; InterPro IPR000569
- E3SUB_SUB_misfolded: initial 5; InterPro IPR000569
- E3SUB_SUB_misfolded_Ub: initial 0; UniProt P62988 UBA52; InterPro IPR000569
- E3SUB_SUB_misfolded_Ub2: initial 0; UniProt P62988 UBA52; InterPro IPR000569
- E3SUB_SUB_misfolded_Ub3: initial 0; UniProt P62988 UBA52; InterPro IPR000569
- E3SUB_SUB_misfolded_Ub4: initial 0; UniProt P62988 UBA52; InterPro IPR000569
- E3SUB_SUB_misfolded_Ub5: initial 0; UniProt P62988 UBA52; InterPro IPR000569
- E3SUB_SUB_misfolded_Ub6: initial 0; UniProt P62988 UBA52; InterPro IPR000569
- E3SUB_SUB_misfolded_Ub7: initial 0; UniProt P62988 UBA52; InterPro IPR000569
- E3SUB_SUB_misfolded_Ub8: initial 15; UniProt P62988 UBA52; InterPro IPR000569
- E3SUB_SUB_misfolded_Ub_UCHL1: initial 20; UniProt P09936 UCHL1; UniProt P62988 UBA52; InterPro IPR000569
- E3SUB_SUB_misfolded_Ub2_UCHL1: initial 20; UniProt P09936 UCHL1; UniProt P62988 UBA52; InterPro IPR000569
- E3SUB_SUB_misfolded_Ub3_UCHL1: initial 25; UniProt P09936 UCHL1; UniProt P62988 UBA52; InterPro IPR000569
- E3SUB_SUB_misfolded_Ub4_UCHL1: initial 25; UniProt P09936 UCHL1; UniProt P62988 UBA52; InterPro IPR000569
- E3SUB_SUB_misfolded_Ub5_UCHL1: initial 30; UniProt P09936 UCHL1; UniProt P62988 UBA52; InterPro IPR000569
- E3SUB_SUB_misfolded_Ub6_UCHL1: initial 30; UniProt P09936 UCHL1; UniProt P62988 UBA52; InterPro IPR000569
- E3SUB_SUB_misfolded_Ub7_UCHL1: initial 40; UniProt P09936 UCHL1; UniProt P62988 UBA52; InterPro IPR000569
- E3SUB_SUB_misfolded_Ub8_UCHL1: initial 40; UniProt P09936 UCHL1; UniProt P62988 UBA52; InterPro IPR000569
- SUB_misfolded_Ub4_Proteasome: initial 0; UniProt P62988 UBA52; GO:0000502
- SUB_misfolded_Ub5_Proteasome: initial 0; UniProt P62988 UBA52; GO:0000502
- SUB_misfolded_Ub6_Proteasome: initial 0; UniProt P62988 UBA52; GO:0000502
- SUB_misfolded_Ub7_Proteasome: initial 5; UniProt P62988 UBA52; GO:0000502
- SUB_misfolded_Ub8_Proteasome: initial 20; UniProt P62988 UBA52; GO:0000502
- asyn: initial 3000; UniProt P37840 SNCA
- asyn_Proteasome: initial 0; UniProt P37840 SNCA; GO:0000502
- asyn_Lamp2a: initial 0; UniProt P13473 LAMP2; UniProt P37840 SNCA
- asyn_dam: initial 0; UniProt P37840 SNCA
- Parkin: initial 4800; UniProt O60260 PRKN
- Parkin_asyn_dam: initial 0; UniProt O60260 PRKN; UniProt P37840 SNCA
- Parkin_asyn_dam_Ub: initial 0; UniProt O60260 PRKN; UniProt P37840 SNCA; UniProt P62988 UBA52
- Parkin_asyn_dam_Ub2: initial 0; UniProt O60260 PRKN; UniProt P37840 SNCA; UniProt P62988 UBA52
- Parkin_asyn_dam_Ub3: initial 0; UniProt O60260 PRKN; UniProt P37840 SNCA; UniProt P62988 UBA52
- Parkin_asyn_dam_Ub4: initial 0; UniProt O60260 PRKN; UniProt P37840 SNCA; UniProt P62988 UBA52
- Parkin_asyn_dam_Ub5: initial 0; UniProt O60260 PRKN; UniProt P37840 SNCA; UniProt P62988 UBA52
- Parkin_asyn_dam_Ub6: initial 0; UniProt O60260 PRKN; UniProt P37840 SNCA; UniProt P62988 UBA52
- Parkin_asyn_dam_Ub7: initial 0; UniProt O60260 PRKN; UniProt P37840 SNCA; UniProt P62988 UBA52
- Parkin_asyn_dam_Ub8: initial 0; UniProt O60260 PRKN; UniProt P37840 SNCA; UniProt P62988 UBA52
- Parkin_asyn_dam_Ub_DUB: initial 0; UniProt O60260 PRKN; UniProt P37840 SNCA; UniProt P62988 UBA52
- Parkin_asyn_dam_Ub2_DUB: initial 0; UniProt O60260 PRKN; UniProt P37840 SNCA; UniProt P62988 UBA52
- Parkin_asyn_dam_Ub3_DUB: initial 0; UniProt O60260 PRKN; UniProt P37840 SNCA; UniProt P62988 UBA52
- Parkin_asyn_dam_Ub4_DUB: initial 0; UniProt O60260 PRKN; UniProt P37840 SNCA; UniProt P62988 UBA52
- Parkin_asyn_dam_Ub5_DUB: initial 0; UniProt O60260 PRKN; UniProt P37840 SNCA; UniProt P62988 UBA52
- Parkin_asyn_dam_Ub6_DUB: initial 0; UniProt O60260 PRKN; UniProt P37840 SNCA; UniProt P62988 UBA52
- Parkin_asyn_dam_Ub7_DUB: initial 0; UniProt O60260 PRKN; UniProt P37840 SNCA; UniProt P62988 UBA52
- Parkin_asyn_dam_Ub8_DUB: initial 0; UniProt O60260 PRKN; UniProt P37840 SNCA; UniProt P62988 UBA52
- asyn_dam_Ub4_Proteasome: initial 0; UniProt P37840 SNCA; UniProt P62988 UBA52; GO:0000502
- asyn_dam_Ub5_Proteasome: initial 0; UniProt P37840 SNCA; UniProt P62988 UBA52; GO:0000502
- asyn_dam_Ub6_Proteasome: initial 0; UniProt P37840 SNCA; UniProt P62988 UBA52; GO:0000502
- asyn_dam_Ub7_Proteasome: initial 0; UniProt P37840 SNCA; UniProt P62988 UBA52; GO:0000502
- asyn_dam_Ub8_Proteasome: initial 0; UniProt P37840 SNCA; UniProt P62988 UBA52; GO:0000502
- AggA1: initial 0; UniProt P37840 SNCA
- AggA2: initial 0; UniProt P37840 SNCA
- AggA3: initial 0; UniProt P37840 SNCA
- AggA4: initial 0; UniProt P37840 SNCA
- AggA5: initial 0; UniProt P37840 SNCA
- AggD1: initial 0; UniProt P37840 SNCA
- AggD2: initial 0; UniProt P37840 SNCA
- AggD3: initial 0; UniProt P37840 SNCA
- AggD4: initial 0; UniProt P37840 SNCA
- AggD5: initial 0; UniProt P37840 SNCA
- AggU1: initial 0; UniProt P09936 UCHL1
- AggU2: initial 0; UniProt P09936 UCHL1
- AggU3: initial 0; UniProt P09936 UCHL1
- AggU4: initial 0; UniProt P09936 UCHL1
- AggU5: initial 0; UniProt P09936 UCHL1
- AggS1: initial 0
- AggS2: initial 0
- AggS3: initial 0
- AggS4: initial 0
- AggS5: initial 0
- Source: initial 1; fixed
- Sink: initial 1; fixed
- aggasyn: initial 0; UniProt P37840 SNCA
- aggasyndam: initial 0; UniProt P37840 SNCA
- aggParkin: initial 0; UniProt O60260 PRKN
- aggUb: initial 0; UniProt P62988 UBA52
- aggE3: initial 0; InterPro IPR000569
- aggDUB: initial 0; InterPro IPR001394
- aggMisP: initial 0
- aggUchl1: initial 0; UniProt P09936 UCHL1
- aggUchl1dam: initial 0; UniProt P09936 UCHL1
- aggSUB: initial 0
- upregUb: initial 0; UniProt P62988 UBA52

Reactions
1. UbSynthesis (production): Source => Ub
   rate = kubs * Source
2. UbDegradation (degradation): Ub + Proteasome => Proteasome
   rate = kubd * Proteasome * Ub * kproteff
3. UbUpregulation: MisP => MisP + 3 Ub + 3 upregUb
   rate = kubss * MisP^6 / (1500^6 + MisP^6)
4. ProteinSynthesis (production): Source => NatP
   rate = ksynNatP * Source
5. Misfolding: NatP + ROS => MisP + ROS
   rate = kmisfold * NatP * ROS
6. Refolding: MisP => NatP
   rate = krefold * MisP
7. MisPE3Binding (protein complex formation): MisP + E3 => E3_MisP
   rate = kbinMisPE3 * MisP * E3
8. MisPE3Release (dissociation): E3_MisP => MisP + E3
   rate = krelMisPE3 * E3_MisP
9. E1UbBinding (protein complex formation): E1 + Ub + ATP => E1_Ub + AMP
   rate = kbinE1Ub * E1 * Ub * ATP / (5000 + ATP)
10. E2UbBinding (protein complex formation): E2 + E1_Ub => E2_Ub + E1
   rate = kbinE2Ub * E2 * E1_Ub
11. Monoubiquitination (protein complex formation): E2_Ub + E3_MisP => E3_MisP_Ub + E2
   rate = kmonoUb * E2_Ub * E3_MisP
12. Polyubiquitination1 (protein complex formation): E3_MisP_Ub + E2_Ub => E3_MisP_Ub2 + E2
   rate = kpolyUb * E3_MisP_Ub * E2_Ub
13. Polyubiquitination2 (protein complex formation): E3_MisP_Ub2 + E2_Ub => E3_MisP_Ub3 + E2
   rate = kpolyUb * E3_MisP_Ub2 * E2_Ub
14. Polyubiquitination3 (protein complex formation): E3_MisP_Ub3 + E2_Ub => E3_MisP_Ub4 + E2
   rate = kpolyUb * E3_MisP_Ub3 * E2_Ub
15. Polyubiquitination4 (protein complex formation): E3_MisP_Ub4 + E2_Ub => E3_MisP_Ub5 + E2
   rate = kpolyUb * E3_MisP_Ub4 * E2_Ub
16. Polyubiquitination5 (protein complex formation): E3_MisP_Ub5 + E2_Ub => E3_MisP_Ub6 + E2
   rate = kpolyUb * E3_MisP_Ub5 * E2_Ub
17. Polyubiquitination6 (protein complex formation): E3_MisP_Ub6 + E2_Ub => E3_MisP_Ub7 + E2
   rate = kpolyUb * E3_MisP_Ub6 * E2_Ub
18. Polyubiquitination7 (protein complex formation): E3_MisP_Ub7 + E2_Ub => E3_MisP_Ub8 + E2
   rate = kpolyUb * E3_MisP_Ub7 * E2_Ub
19. MisPDUBbinding1 (protein complex formation): E3_MisP_Ub + DUB => E3_MisP_Ub_DUB
   rate = kbinMisPDUB * E3_MisP_Ub * DUB
20. MisPDUBbinding2 (protein complex formation): E3_MisP_Ub2 + DUB => E3_MisP_Ub2_DUB
   rate = kbinMisPDUB * E3_MisP_Ub2 * DUB
21. MisPDUBbinding3 (protein complex formation): E3_MisP_Ub3 + DUB => E3_MisP_Ub3_DUB
   rate = kbinMisPDUB * E3_MisP_Ub3 * DUB
22. MisPDUBbinding4 (protein complex formation): E3_MisP_Ub4 + DUB => E3_MisP_Ub4_DUB
   rate = kbinMisPDUB * E3_MisP_Ub4 * DUB
23. MisPDUBbinding5 (protein complex formation): E3_MisP_Ub5 + DUB => E3_MisP_Ub5_DUB
   rate = kbinMisPDUB * E3_MisP_Ub5 * DUB
24. MisPDUBbinding6 (protein complex formation): E3_MisP_Ub6 + DUB => E3_MisP_Ub6_DUB
   rate = kbinMisPDUB * E3_MisP_Ub6 * DUB
25. MisPDUBbinding7 (protein complex formation): E3_MisP_Ub7 + DUB => E3_MisP_Ub7_DUB
   rate = kbinMisPDUB * E3_MisP_Ub7 * DUB
26. MisPDUBbinding8 (protein complex formation): E3_MisP_Ub8 + DUB => E3_MisP_Ub8_DUB
   rate = kbinMisPDUB * E3_MisP_Ub8 * DUB
27. Deubiquitination8 (dissociation): E3_MisP_Ub8_DUB => E3_MisP_Ub7_DUB + Ub
   rate = kactDUB * E3_MisP_Ub8_DUB
28. Deubiquitination7 (dissociation): E3_MisP_Ub7_DUB => E3_MisP_Ub6_DUB + Ub
   rate = kactDUB * E3_MisP_Ub7_DUB
29. Deubiquitination6 (dissociation): E3_MisP_Ub6_DUB => E3_MisP_Ub5_DUB + Ub
   rate = kactDUB * E3_MisP_Ub6_DUB
30. Deubiquitination5 (dissociation): E3_MisP_Ub5_DUB => E3_MisP_Ub4_DUB + Ub
   rate = kactDUB * E3_MisP_Ub5_DUB
31. Deubiquitination4 (dissociation): E3_MisP_Ub4_DUB => E3_MisP_Ub3_DUB + Ub
   rate = kactDUB * E3_MisP_Ub4_DUB
32. Deubiquitination3 (dissociation): E3_MisP_Ub3_DUB => E3_MisP_Ub2_DUB + Ub
   rate = kactDUB * E3_MisP_Ub3_DUB
33. Deubiquitination2 (dissociation): E3_MisP_Ub2_DUB => E3_MisP_Ub_DUB + Ub
   rate = kactDUB * E3_MisP_Ub2_DUB
34. Deubiquitination1 (dissociation): E3_MisP_Ub_DUB => E3_MisP + DUB + Ub
   rate = kactDUB * E3_MisP_Ub_DUB
35. ProteasomeBindingUb4 (protein complex formation): E3_MisP_Ub4 + Proteasome => E3 + MisP_Ub4_Proteasome
   rate = kbinProt * E3_MisP_Ub4 * Proteasome
36. ProteasomeBindingUb5 (protein complex formation): E3_MisP_Ub5 + Proteasome => E3 + MisP_Ub5_Proteasome
   rate = kbinProt * E3_MisP_Ub5 * Proteasome
37. ProteasomeBindingUb6 (protein complex formation): E3_MisP_Ub6 + Proteasome => E3 + MisP_Ub6_Proteasome
   rate = kbinProt * E3_MisP_Ub6 * Proteasome
38. ProteasomeBindingUb7 (protein complex formation): E3_MisP_Ub7 + Proteasome => E3 + MisP_Ub7_Proteasome
   rate = kbinProt * E3_MisP_Ub7 * Proteasome
39. ProteasomeBindingUb8 (protein complex formation): E3_MisP_Ub8 + Proteasome => E3 + MisP_Ub8_Proteasome
   rate = kbinProt * E3_MisP_Ub8 * Proteasome
40. DeubiquitinationBoundMisP5 (dissociation): MisP_Ub8_Proteasome + DUB => MisP_Ub7_Proteasome + Ub + DUB
   rate = kactDUBProt * MisP_Ub8_Proteasome * DUB
41. DeubiquitinationBoundMisP4 (dissociation): MisP_Ub7_Proteasome + DUB => MisP_Ub6_Proteasome + Ub + DUB
   rate = kactDUBProt * MisP_Ub7_Proteasome * DUB
42. DeubiquitinationBoundMisP3 (dissociation): MisP_Ub6_Proteasome + DUB => MisP_Ub5_Proteasome + Ub + DUB
   rate = kactDUBProt * MisP_Ub6_Proteasome * DUB
43. DeubiquitinationBoundMisP2 (dissociation): MisP_Ub5_Proteasome + DUB => MisP_Ub4_Proteasome + Ub + DUB
   rate = kactDUBProt * MisP_Ub5_Proteasome * DUB
44. DeubiquitinationBoundMisP1 (dissociation): MisP_Ub4_Proteasome + DUB => MisP + Proteasome + 4 Ub + DUB
   rate = kactDUBProt * MisP_Ub4_Proteasome * DUB
45. ProteasomeActivity1 (degradation): MisP_Ub4_Proteasome + ATP => 4 Ub + Proteasome + ADP
   rate = kactProt * kproteff * MisP_Ub4_Proteasome * ATP / (5000 + ATP)
46. ProteasomeActivity2 (degradation): MisP_Ub5_Proteasome + ATP => 5 Ub + Proteasome + ADP
   rate = kactProt * kproteff * MisP_Ub5_Proteasome * ATP / (5000 + ATP)
47. ProteasomeActivity3 (degradation): MisP_Ub6_Proteasome + ATP => 6 Ub + Proteasome + ADP
   rate = kactProt * kproteff * MisP_Ub6_Proteasome * ATP / (5000 + ATP)
48. ProteasomeActivity4 (degradation): MisP_Ub7_Proteasome + ATP => 7 Ub + Proteasome + ADP
   rate = kactProt * kproteff * MisP_Ub7_Proteasome * ATP / (5000 + ATP)
49. ProteasomeActivity5 (degradation): MisP_Ub8_Proteasome + ATP => 8 Ub + Proteasome + ADP
   rate = kactProt * kproteff * MisP_Ub8_Proteasome * ATP / (5000 + ATP)
50. Aggregation1: 2 MisP => AggP1
   rate = kagg1 * MisP * (MisP - 1) * 0.5
51. Aggregation2: MisP + AggP1 => AggP2
   rate = kagg2 * MisP * AggP1
52. Aggregation3: MisP + AggP2 => AggP3
   rate = kagg2 * MisP * AggP2
53. Aggregation4: MisP + AggP3 => AggP4
   rate = kagg2 * MisP * AggP3
54. Aggregation5: MisP + AggP4 => AggP5
   rate = kagg2 * MisP * AggP4
55. Disaggregation1: AggP5 => AggP4 + MisP
   rate = kdisagg5 * AggP5
56. Disaggregation2: AggP4 => AggP3 + MisP
   rate = kdisagg4 * AggP4
57. Disaggregation3: AggP3 => AggP2 + MisP
   rate = kdisagg3 * AggP3
58. Disaggregation4: AggP2 => AggP1 + MisP
   rate = kdisagg2 * AggP2
59. Disaggregation5: AggP1 => 2 MisP
   rate = kdisagg1 * AggP1
60. InclusionFormation: MisP + AggP5 => SeqAggP + 7 aggMisP
   rate = kagg2 * MisP * AggP5
61. InclusionGrowth1: MisP + SeqAggP => 2 SeqAggP + aggMisP
   rate = kigrowth1 * MisP * SeqAggP
62. InclusionGrowth2: E3_MisP + SeqAggP => 2 SeqAggP + aggMisP + aggE3
   rate = kigrowth2 * E3_MisP * SeqAggP
63. InclusionGrowth3: E3_MisP_Ub + SeqAggP => 2 SeqAggP + aggMisP + aggUb + aggE3
   rate = kigrowth2 * E3_MisP_Ub * SeqAggP
64. InclusionGrowth4: E3_MisP_Ub2 + SeqAggP => 2 SeqAggP + aggMisP + 2 aggUb + aggE3
   rate = kigrowth2 * E3_MisP_Ub2 * SeqAggP
65. InclusionGrowth5: E3_MisP_Ub3 + SeqAggP => 2 SeqAggP + aggMisP + 3 aggUb + aggE3
   rate = kigrowth2 * E3_MisP_Ub3 * SeqAggP
66. InclusionGrowth6: E3_MisP_Ub4 + SeqAggP => 2 SeqAggP + aggMisP + 4 aggUb + aggE3
   rate = kigrowth2 * E3_MisP_Ub4 * SeqAggP
67. InclusionGrowth7: E3_MisP_Ub5 + SeqAggP => 2 SeqAggP + aggMisP + 5 aggUb + aggE3
   rate = kigrowth2 * E3_MisP_Ub5 * SeqAggP
68. InclusionGrowth8: E3_MisP_Ub6 + SeqAggP => 2 SeqAggP + aggMisP + 6 aggUb + aggE3
   rate = kigrowth2 * E3_MisP_Ub6 * SeqAggP
69. InclusionGrowth9: E3_MisP_Ub7 + SeqAggP => 2 SeqAggP + aggMisP + 7 aggUb + aggE3
   rate = kigrowth2 * E3_MisP_Ub7 * SeqAggP
70. InclusionGrowth10: E3_MisP_Ub8 + SeqAggP => 2 SeqAggP + 8 aggUb + aggE3
   rate = kigrowth2 * E3_MisP_Ub8 * SeqAggP
71. InclusionGrowth11: E3_MisP_Ub_DUB + SeqAggP => 2 SeqAggP + aggMisP + aggUb + aggE3 + aggDUB
   rate = kigrowth2 * E3_MisP_Ub_DUB * SeqAggP
72. InclusionGrowth12: E3_MisP_Ub2_DUB + SeqAggP => 2 SeqAggP + aggMisP + 2 aggUb + aggE3 + aggDUB
   rate = kigrowth2 * E3_MisP_Ub2_DUB * SeqAggP
73. InclusionGrowth13: E3_MisP_Ub3_DUB + SeqAggP => 2 SeqAggP + aggMisP + 3 aggUb + aggE3 + aggDUB
   rate = kigrowth2 * E3_MisP_Ub3_DUB * SeqAggP
74. InclusionGrowth14: E3_MisP_Ub4_DUB + SeqAggP => 2 SeqAggP + aggMisP + 4 aggUb + aggE3 + aggDUB
   rate = kigrowth2 * E3_MisP_Ub4_DUB * SeqAggP
75. InclusionGrowth15: E3_MisP_Ub5_DUB + SeqAggP => 2 SeqAggP + aggMisP + 5 aggUb + aggE3 + aggDUB
   rate = kigrowth2 * E3_MisP_Ub5_DUB * SeqAggP
76. InclusionGrowth16: E3_MisP_Ub6_DUB + SeqAggP => 2 SeqAggP + aggMisP + 6 aggUb + aggE3 + aggDUB
   rate = kigrowth2 * E3_MisP_Ub6_DUB * SeqAggP
77. InclusionGrowth17: E3_MisP_Ub7_DUB + SeqAggP => 2 SeqAggP + aggMisP + 7 aggUb + aggE3 + aggDUB
   rate = kigrowth2 * E3_MisP_Ub7_DUB * SeqAggP
78. InclusionGrowth18: E3_MisP_Ub8_DUB + SeqAggP => 2 SeqAggP + aggMisP + 8 aggUb + aggE3 + aggDUB
   rate = kigrowth2 * E3_MisP_Ub8_DUB * SeqAggP
79. ProteasomeInhibition1: AggP1 + Proteasome => AggP_Proteasome
   rate = kbinAggProt * AggP1 * Proteasome
80. ProteasomeInhibition2: AggP2 + Proteasome => AggP_Proteasome
   rate = kbinAggProt * AggP2 * Proteasome
81. ProteasomeInhibition3: AggP3 + Proteasome => AggP_Proteasome
   rate = kbinAggProt * AggP3 * Proteasome
82. ProteasomeInhibition4: AggP4 + Proteasome => AggP_Proteasome
   rate = kbinAggProt * AggP4 * Proteasome
83. ProteasomeInhibition5: AggP5 + Proteasome => AggP_Proteasome
   rate = kbinAggProt * AggP5 * Proteasome
84. ROSgenerationSmallAggP1: AggP1 => AggP1 + ROS
   rate = kgenROSAggP * AggP1
85. ROSgenerationSmallAggP2: AggP2 => AggP2 + ROS
   rate = kgenROSAggP * AggP2
86. ROSgenerationSmallAggP3: AggP3 => AggP3 + ROS
   rate = kgenROSAggP * AggP3
87. ROSgenerationSmallAggP4: AggP4 => AggP4 + ROS
   rate = kgenROSAggP * AggP4
88. ROSgenerationSmallAggP5: AggP5 => AggP5 + ROS
   rate = kgenROSAggP * AggP5
89. UCHL1Synthesis: Source => UCHL1
   rate = ksynUCHL1 * Source
90. UCHL1ProteasomeBinding: UCHL1 + Proteasome => UCHL1_Proteasome
   rate = kbinUCHL1Prot * UCHL1 * Proteasome
91. UCHL1ProteasomeDegradation: UCHL1_Proteasome => Proteasome
   rate = kdegProtUCHL1 * UCHL1_Proteasome * kproteff
92. UCHL1LysosomalDegradation: UCHL1 + Lysosome => Lysosome
   rate = kdegLysUCHL1 * UCHL1 * Lysosome
93. UCHL1damage: UCHL1 + ROS => UCHL1_damaged + ROS
   rate = kdamUCHL1 * UCHL1 * ROS
94. UCHL1DamgedProteasomeBinding: UCHL1_damaged + Proteasome => UCHL1_damaged_Proteasome
   rate = kbinUCHL1Prot * UCHL1_damaged * Proteasome
95. UCHL1DamagedProteasomeDegradation: UCHL1_damaged_Proteasome => Proteasome
   rate = kdegProtUCHL1 * UCHL1_damaged_Proteasome * kproteff
96. UCHL1DamagedLysosomalDegradation: UCHL1_damaged + Lysosome => Lysosome
   rate = kdegLysUCHL1dam * UCHL1_damaged * Lysosome
97. UCHL1Lamp2abinding: UCHL1_damaged + Lamp2a => Lamp2a_UCHL1_damaged
   rate = kbinLamp2aUCHL1dam * UCHL1_damaged * Lamp2a
98. UCHL1Lamp2aRelease: Lamp2a_UCHL1_damaged => UCHL1_damaged + Lamp2a
   rate = krelLamp2aUCHL1dam * Lamp2a_UCHL1_damaged
99. UbUCHL1binding: Ub + UCHL1 => Ub_UCHL1
   rate = kbinUbUCHL1 * Ub * UCHL1
100. UbUCHL1release: Ub_UCHL1 => Ub + UCHL1
   rate = krelUbUCHL1 * Ub_UCHL1
101. SUBsynthesis: Source => SUB
   rate = ksynSUB * Source
102. SUBmisfolding: SUB + ROS => SUB_misfolded + ROS
   rate = kmisfoldSUB * SUB * ROS
103. SUBRefolding: SUB_misfolded => SUB
   rate = krefoldSUB * SUB_misfolded
104. E3SUBBinding: SUB_misfolded + E3SUB => E3SUB_SUB_misfolded
   rate = kbinE3SUB * SUB_misfolded * E3SUB
105. E3SUBRelease: E3SUB_SUB_misfolded => SUB_misfolded + E3SUB
   rate = krelE3SUB * E3SUB_SUB_misfolded
106. SUBMonoubiquitination: E2_Ub + E3SUB_SUB_misfolded => E3SUB_SUB_misfolded_Ub + E2
   rate = kmonoUb * E2_Ub * E3SUB_SUB_misfolded
107. SUBPolyubiquitination1: E3SUB_SUB_misfolded_Ub + E2_Ub => E3SUB_SUB_misfolded_Ub2 + E2
   rate = kpolyUb * E3SUB_SUB_misfolded_Ub * E2_Ub
108. SUBPolyubiquitination2: E3SUB_SUB_misfolded_Ub2 + E2_Ub => E3SUB_SUB_misfolded_Ub3 + E2
   rate = kpolyUb * E3SUB_SUB_misfolded_Ub2 * E2_Ub
109. SUBPolyubiquitination3: E3SUB_SUB_misfolded_Ub3 + E2_Ub => E3SUB_SUB_misfolded_Ub4 + E2
   rate = kpolyUb * E3SUB_SUB_misfolded_Ub3 * E2_Ub
110. SUBPolyubiquitination4: E3SUB_SUB_misfolded_Ub4 + E2_Ub => E3SUB_SUB_misfolded_Ub5 + E2
   rate = kpolyUb * E3SUB_SUB_misfolded_Ub4 * E2_Ub
111. SUBPolyubiquitination5: E3SUB_SUB_misfolded_Ub5 + E2_Ub => E3SUB_SUB_misfolded_Ub6 + E2
   rate = kpolyUb * E3SUB_SUB_misfolded_Ub5 * E2_Ub
112. SUBPolyubiquitination6: E3SUB_SUB_misfolded_Ub6 + E2_Ub => E3SUB_SUB_misfolded_Ub7 + E2
   rate = kpolyUb * E3SUB_SUB_misfolded_Ub6 * E2_Ub
113. SUBPolyubiquitination7: E3SUB_SUB_misfolded_Ub7 + E2_Ub => E3SUB_SUB_misfolded_Ub8 + E2
   rate = kpolyUb * E3SUB_SUB_misfolded_Ub7 * E2_Ub
114. SUBUCHL1binding1: E3SUB_SUB_misfolded_Ub + UCHL1 => E3SUB_SUB_misfolded_Ub_UCHL1
   rate = kbinSUBUCHL1 * E3SUB_SUB_misfolded_Ub * UCHL1
115. SUBUCHL1binding2: E3SUB_SUB_misfolded_Ub2 + UCHL1 => E3SUB_SUB_misfolded_Ub2_UCHL1
   rate = kbinSUBUCHL1 * E3SUB_SUB_misfolded_Ub2 * UCHL1
116. SUBUCHL1binding3: E3SUB_SUB_misfolded_Ub3 + UCHL1 => E3SUB_SUB_misfolded_Ub3_UCHL1
   rate = kbinSUBUCHL1 * E3SUB_SUB_misfolded_Ub3 * UCHL1
117. SUBUCHL1binding4: E3SUB_SUB_misfolded_Ub4 + UCHL1 => E3SUB_SUB_misfolded_Ub4_UCHL1
   rate = kbinSUBUCHL1 * E3SUB_SUB_misfolded_Ub4 * UCHL1
118. SUBUCHL1binding5Ub_UCHL1: E3SUB_SUB_misfolded_Ub5 + UCHL1 => E3SUB_SUB_misfolded_Ub5_UCHL1
   rate = kbinSUBUCHL1 * E3SUB_SUB_misfolded_Ub5 * UCHL1
119. SUBUCHL1binding6: E3SUB_SUB_misfolded_Ub6 + UCHL1 => E3SUB_SUB_misfolded_Ub6_UCHL1
   rate = kbinSUBUCHL1 * E3SUB_SUB_misfolded_Ub6 * UCHL1
120. SUBUCHL1binding7: E3SUB_SUB_misfolded_Ub7 + UCHL1 => E3SUB_SUB_misfolded_Ub7_UCHL1
   rate = kbinSUBUCHL1 * E3SUB_SUB_misfolded_Ub7 * UCHL1
121. SUBUCHL1binding8: E3SUB_SUB_misfolded_Ub8 + UCHL1 => E3SUB_SUB_misfolded_Ub8_UCHL1
   rate = kbinSUBUCHL1 * E3SUB_SUB_misfolded_Ub8 * UCHL1
122. SUBDeubiquitination8: E3SUB_SUB_misfolded_Ub8_UCHL1 => E3SUB_SUB_misfolded_Ub7_UCHL1 + Ub
   rate = kactUchl1 * E3SUB_SUB_misfolded_Ub8_UCHL1
123. SUBDeubiquitination7: E3SUB_SUB_misfolded_Ub7_UCHL1 => E3SUB_SUB_misfolded_Ub6_UCHL1 + Ub
   rate = kactUchl1 * E3SUB_SUB_misfolded_Ub7_UCHL1
124. SUBDeubiquitination6: E3SUB_SUB_misfolded_Ub6_UCHL1 => E3SUB_SUB_misfolded_Ub5_UCHL1 + Ub
   rate = kactUchl1 * E3SUB_SUB_misfolded_Ub6_UCHL1
125. SUBDeubiquitination5: E3SUB_SUB_misfolded_Ub5_UCHL1 => E3SUB_SUB_misfolded_Ub4_UCHL1 + Ub
   rate = kactUchl1 * E3SUB_SUB_misfolded_Ub5_UCHL1
126. SUBDeubiquitination4: E3SUB_SUB_misfolded_Ub4_UCHL1 => E3SUB_SUB_misfolded_Ub3_UCHL1 + Ub
   rate = kactUchl1 * E3SUB_SUB_misfolded_Ub4_UCHL1
127. SUBDeubiquitination3: E3SUB_SUB_misfolded_Ub3_UCHL1 => E3SUB_SUB_misfolded_Ub2_UCHL1 + Ub
   rate = kactUchl1 * E3SUB_SUB_misfolded_Ub3_UCHL1
128. SUBDeubiquitination2: E3SUB_SUB_misfolded_Ub2_UCHL1 => E3SUB_SUB_misfolded_Ub_UCHL1 + Ub
   rate = kactUchl1 * E3SUB_SUB_misfolded_Ub2_UCHL1
129. SUBDeubiquitination1: E3SUB_SUB_misfolded_Ub_UCHL1 => E3SUB_SUB_misfolded + UCHL1 + Ub
   rate = kactUchl1 * E3SUB_SUB_misfolded_Ub_UCHL1
130. SUBProteasomeBindingUb4: E3SUB_SUB_misfolded_Ub4 + Proteasome => SUB_misfolded_Ub4_Proteasome + E3SUB
   rate = kbinProt * E3SUB_SUB_misfolded_Ub4 * Proteasome
131. SUBProteasomeBindingUb5: E3SUB_SUB_misfolded_Ub5 + Proteasome => SUB_misfolded_Ub5_Proteasome + E3SUB
   rate = kbinProt * E3SUB_SUB_misfolded_Ub5 * Proteasome
132. SUBProteasomeBindingUb6: E3SUB_SUB_misfolded_Ub6 + Proteasome => SUB_misfolded_Ub6_Proteasome + E3SUB
   rate = kbinProt * E3SUB_SUB_misfolded_Ub6 * Proteasome
133. SUBProteasomeBindingUb7: E3SUB_SUB_misfolded_Ub7 + Proteasome => SUB_misfolded_Ub7_Proteasome + E3SUB
   rate = kbinProt * E3SUB_SUB_misfolded_Ub7 * Proteasome
134. SUBProteasomeBindingUb8: E3SUB_SUB_misfolded_Ub8 + Proteasome => SUB_misfolded_Ub8_Proteasome + E3SUB
   rate = kbinProt * E3SUB_SUB_misfolded_Ub8 * Proteasome
135. DeubiquitinationBoundSUB8: SUB_misfolded_Ub8_Proteasome + DUB => SUB_misfolded_Ub7_Proteasome + Ub + DUB
   rate = kactDUBProt * SUB_misfolded_Ub8_Proteasome * DUB
136. DeubiquitinationBoundSUB7: SUB_misfolded_Ub7_Proteasome + DUB => SUB_misfolded_Ub6_Proteasome + Ub + DUB
   rate = kactDUBProt * SUB_misfolded_Ub7_Proteasome * DUB
137. DeubiquitinationBoundSUB6: SUB_misfolded_Ub6_Proteasome + DUB => SUB_misfolded_Ub5_Proteasome + Ub + DUB
   rate = kactDUBProt * SUB_misfolded_Ub6_Proteasome * DUB
138. DeubiquitinationBoundSUB5: SUB_misfolded_Ub5_Proteasome + DUB => SUB_misfolded_Ub4_Proteasome + Ub + DUB
   rate = kactDUBProt * SUB_misfolded_Ub5_Proteasome * DUB
139. DeubiquitinationBoundSUB4: SUB_misfolded_Ub4_Proteasome + DUB => SUB_misfolded + Proteasome + 4 Ub + DUB
   rate = kactDUBProt * SUB_misfolded_Ub4_Proteasome * DUB
140. SUBDegradationUb4: SUB_misfolded_Ub4_Proteasome + ATP => 4 Ub + Proteasome + ADP
   rate = kactProt * SUB_misfolded_Ub4_Proteasome * kproteff * ATP / (5000 + ATP)
141. SUBDegradationUb5: SUB_misfolded_Ub5_Proteasome + ATP => 5 Ub + Proteasome + ADP
   rate = kactProt * SUB_misfolded_Ub5_Proteasome * kproteff * ATP / (5000 + ATP)